A microbial biotransformation rule
Aerobic Likelihood: Unlikely
EAWAG-BBD Reaction(s):
- 4-Nitrocatechol (Oc1ccc(cc1O)[N+]([O-])=O) + NAD(P)H + H+ + O2 => 2-Hydroxy-1,4-benzoquinone (OC1=CC(=O)C=CC1=O) + H2O + NAD(P)+ + nitrite; catalysed by 4-nitrocatechol 4-monooxygenase (EC 1.14.13.166); reference: Jain RK, Dreisbach JH, Spain JC. Appl Environ Microbiol (1994) 60(8): 3030-2.
Comments:
This rule handles the para-nitrophenol pathway and includes oxidative elimination of the nitro group to form a benzoquinone intermediate (bt0400) which is quickly reduced to the 1,4-dihydroxybenzenoid product (bt0107).
Similarities:
bt0359: 4-Halophenol derivative --> Hydroquinone derivative
Enzymes whose known reactions match this rule in silico (enviLink):  (EC 1.14.-.-).

Rule bt0108: 1-Nitro-4-hydroxybenzenoid -> 1,4-Dihydroxybenzenoid.